# VKORC1
Type: protein
Organism: Homo sapiens
Identifier: Q9BQB6
Protein name: Vitamin K epoxide reductase complex subunit 1

Curated causal relations that act on it:
warfarin (chemical) down-regulates the activity of VKORC1 by chemical inhibition.
  Evidence (PMID 27941861; Homo sapiens): Warfarin and vitamin K compete for binding to Phe55 in human VKOR Our results challenge the prevailing concept of noncompetitive warfarin inhibition because K vitamers and warfarin share binding sites on VKOR that include Phe55, a key residue binding either the substrate or inhibitor.